Organism: Coxiella burnetii (strain RSA 331 / Henzerling II)

Sub-pathway: dUMP from dCTP (dUTP route)
Step 1 of 2: dCTP deaminase, gene dcd (COXBURSA331_A1877), UniProt A9NA54, EC 3.5.4.13
  dCTP + H2O + H(+) = dUTP + NH4(+) [RHEA:22680]
  Evidence for the pathway: by sequence model
Step 2 of 2: Deoxyuridine 5'-triphosphate nucleotidohydrolase, gene dut (COXBURSA331_A0398), UniProt A9NB28, EC 3.6.1.23
  dUTP + H2O = dUMP + diphosphate + H(+) [RHEA:10248]
  Cofactors: Mg(2+)
  Evidence for the pathway: by sequence model

Pathway: dUMP biosynthesis (pyrimidine metabolism) in Coxiella burnetii (strain RSA 331 / Henzerling II).
